Regulon: BirA regulon
Species: Desulfovibrio desulfuricans G20
Database: RegPrecise 3
Biological process: Biotin biosynthesis
Effector: Biotin
Regulator family: BirA
Regulator locus tag: Dde_2654
Regulog: BirA - Desulfovibrionales
Regulator type: Transcription factor
Regulation mode: repressor
Size: 10 genes in 2 operons
Method: comparative genomics reconstruction; positions are relative to the first gene's start codon

Regulated operons:
Operon birA
  Site: TTGTCAACT-(15)-GGTTTACAA at -21 (score 8.7)
  birA (Dde_2654): Biotin-protein ligase (EC 6.3.4.15) / Biotin operon repressor
Operon bioB-bioA-DVU2560-fabG-acpP-fabF-Dde_2651-bioF-bioD
  Site: TTGTAAACC-(15)-AGTTGACAA at -120 (score 8.7)
  bioB (Dde_2655): Biotin synthase (EC 2.8.1.6)
  bioA (Dde_2656): Adenosylmethionine-8-amino-7-oxononanoate aminotransferase (EC 2.6.1.62)
  DVU2560 (Dde_2657): conserved domain protein
  fabG (Dde_2658): 3-oxoacyl-[acyl-carrier protein] reductase (EC 1.1.1.100)
  acpP (Dde_2659): acyl carrier protein, putative
  fabF (Dde_2660): 3-oxoacyl-[acyl-carrier-protein] synthase, KASII (EC 2.3.1.41)
  Dde_2651 (Dde_2661): hypothetical thioesterase domain protein
  bioF (Dde_2662): 8-amino-7-oxononanoate synthase (EC 2.3.1.47)
  bioD (Dde_2663): Dethiobiotin synthetase (EC 6.3.3.3)
